Regulog: SufR - Cyanobacteria
Species: Cyanobacteria
Database: RegPrecise 3
Biological process: Iron-sulfur cluster biogenesis
Effector: Iron-sulfur cluster redox state
Regulator family: [Other]
Regulator type: Transcription factor
Regulation mode: repressor
Genomes: Synechococcus elongatus PCC 7942 (6 genes); Synechocystis sp. PCC 6803 (6 genes); Synechococcus sp. PCC 7002 (6 genes); Cyanothece sp. PCC 8801 (6 genes); Cyanothece sp. ATCC 51142 (6 genes); Prochlorococcus marinus str. MIT 9313 (5 genes); Synechococcus sp. WH 8102 (6 genes); Nostoc sp. PCC 7120 (5 genes); Thermosynechococcus elongatus BP-1 (2 genes); Trichodesmium erythraeum IMS101 (5 genes); Synechococcus sp. JA-3-3Ab (2 genes); Cyanothece sp. PCC 7425 (10 genes); Microcystis aeruginosa NIES-843 (5 genes)
Most common sites: TTGAACAACACAGACGTTGCTTAA, TTGAACAACATCAATGTTGTCAAA, TTTGACAACATTGATGTTGTTCAA, TTAAGCAACGTCTGTGTTGTTCAA, TAAAACAACAGGTAAGTTGTTTTA, ATTAGCAACCCGATTGTTGTCAAA

Regulated gene orthologs, most conserved first:
- sufR (Iron-sulfur cluster biogenesis regulator SufR in Cyanobacteria): 13 of 13 genomes (Synpcc7942_1733, sll0088, SYNPCC7002_A1815, PCC8801_0414, cce_0683, PMT1607, SYNW0317, all2491, tlr0491, Tery_4354, CYA_2189, Cyan7425_3451, MAE_23100)
- sufB (Iron-sulfur assembly protein): 13 of 13 genomes (Synpcc7942_1735, slr0074, SYNPCC7002_A1814, PCC8801_0415, cce_0685, PMT1606, SYNW0319, alr2492, null, Tery_4355, CYA_2190, Cyan7425_3450, MAE_23090)
- sufC (Iron-sulfur assembly ATPase): 11 of 13 genomes (Synpcc7942_1736, slr0075, SYNPCC7002_A1813, PCC8801_0416, cce_0686, PMT1605, SYNW0320, alr2493, Tery_4356, Cyan7425_3444, MAE_23080)
- sufD (Iron-sulfur assembly protein): 11 of 13 genomes (Synpcc7942_1737, slr0076, SYNPCC7002_A1812, PCC8801_0417, cce_1005, PMT1604, SYNW0321, alr2494, Tery_4357, Cyan7425_3443, MAE_23070)
- sufS (Cysteine desulfurase (EC 2.8.1.7)): 11 of 13 genomes (Synpcc7942_1738, slr0077, SYNPCC7002_A1811, PCC8801_0418, cce_1004, PMT1603, SYNW0322, alr2495, Tery_4358, Cyan7425_3442, MAE_23060)
- nifJ (Pyruvate oxidoreductase): 4 of 13 genomes (sll0741, SYNPCC7002_A1443, PCC8801_3918, cce_0953)
- ftrC (Ferredoxin thioredoxin reductase catalytic chain): 2 of 13 genomes (Synpcc7942_1734, SYNW0318)
- Cyan7425_3446 (Predicted oxoglutarate/iron-dependent oxygenase): 1 of 13 genomes (Cyan7425_3446)
- Cyan7425_3445 (Conserved hypothetical protein): 1 of 13 genomes (Cyan7425_3445)
